Text mining of the figure suggests these Homo sapiens genes: TNF, TAB1, TRAF2, TRAF6, GRB2, RAF1

Caption: Polysaccharides affect signaling pathways such as NF-κB, PI3K/AKT, JAK/STAT, and MAPK to improve RA. IL-1R (interleukin-1 receptor) is a key upstream initiator of the NF-κB signaling pathway activating NF-κB through the TRAF6-TAK1-IKK cascade reaction, a central driver of the inflammatory response. While TNFR initiates the PI3K/AKT signaling pathway, it can also lead to phosphorylated degradation of IκBα through activation of the IKK complex, which in turn releases and activates NF-κB transcription factors. In the JAK/STAT signaling pathway, cytokine binding to the receptor activates JAK, which in turn catalyzes STAT phosphorylation, and the phosphorylated STAT forms a dimer that enters the nucleus to regulate gene expression. In the MAPK (including JNK, ERK, and P38) signaling pathway, upstream growth factors bind to the receptor to phosphorylate SHC, recruiting GRB2 and SOS. SOS prompts activation by exchanging Ras-bound GDP for GTP. Activated Ras activates Raf1 (a MAP3K), MAP3K activates MEK1 (MAP2K), and MEK1 phosphorylates ERK1/2 (MAPK). ERK enters the nucleus and regulates gene expression, while JNK and P38 function through a similar cascade. Image created with BioRender.com, with permission
Paper: Therapeutic mechanisms of polysaccharides in the management of rheumatoid arthritis: a comprehensive review. Wenlong Liu, et al. Front Immunol. 2025;16(NA). PMC12259611, F5
Pathway figure: Polysaccharides affect signaling pathways such as NFKB, PI3K/AKT, JAK/STAT, and MAPK to improve RA
